MNXR199514: reaction in the MetaNetX namespace

Reaction: CO2 + tropinone = 4-(1-methyl-2-Delta1-pyrrolidinyl)-3-oxobutanoate + H(+)
Mass and charge balanced.
Compounds:
- CO2 (MNXM13; chebi:16526), CO2, charge 0, SMILES O=C=O
- tropinone (MNXM1595; chebi:57851), C8H14NO, charge 1, SMILES C[NH+]1[C@@H]2CC[C@H]1CC(=O)C2
- 4-(1-methyl-2-Delta1-pyrrolidinyl)-3-oxobutanoate (MNXM1559582; metacycM:CPD-25213), C9H13NO3, charge 0, SMILES C[N+]1=CCCC1CC(=O)CC(=O)[O-]
- H(+) (MNXM1; mnx:PROTON), H, charge 1, SMILES [H+]

The same reaction in each source database:
- MetaCyc RXN-22762: 4-(1-methyl-2-Delta1-pyrrolidinyl)-3-oxobutanoate + H+ => tropinone + CO2
